RHEA:67860: a 3-O-{N-acetyl-beta-D-glucosaminyl-(1->3)-beta-D-galactosyl-(1->3)-N-acetyl-alpha-D-galactosaminyl}-L-seryl-[protein] + 3'-phosphoadenylyl sulfate = a 3-O-{6-O-sulfo-N-acetyl-beta-D-glucosaminyl-(1->3)-beta-D-galactosyl-(1->3)-N-acetyl-alpha-D-galactosaminyl}-L-seryl-[protein] + adenosine 3',5'-bisphosphate + H(+)

Left side:
- a 3-O-{N-acetyl-beta-D-glucosaminyl-(1->3)-beta-D-galactosyl-(1->3)-N-acetyl-alpha-D-galactosaminyl}-L-seryl-[protein]: GENERIC:17366; reactive part O(3)-{N-acetyl-beta-D-glucosaminyl-(1->3)-beta-D-galactosyl-(1->3)-N-acetyl-alpha-D-galactosaminyl}-L-serine residue (CHEBI:176491)
- 3'-phosphoadenylyl sulfate [3'-phosphonato-5'-adenylyl sulfate(4−)]: CHEBI:58339; formula C10H11N5O13P2S, charge -4; SMILES Nc1ncnc2c1ncn2[C@@H]1O[C@H](COP(=O)([O-])OS(=O)(=O)[O-])[C@@H](OP(=O)([O-])[O-])[C@H]1O
Right side:
- a 3-O-{6-O-sulfo-N-acetyl-beta-D-glucosaminyl-(1->3)-beta-D-galactosyl-(1->3)-N-acetyl-alpha-D-galactosaminyl}-L-seryl-[protein]: GENERIC:17365; reactive part O(3)-{6-O-sulfo-N-acetyl-beta-D-glucosaminyl-(1->3)-beta-D-galactosyl-(1->3)-N-acetyl-alpha-D-galactosaminyl}-L-serine residue (CHEBI:176490)
- adenosine 3',5'-bisphosphate [adenosine 3',5'-bismonophosphate(4−)]: CHEBI:58343; formula C10H11N5O10P2, charge -4; SMILES Nc1ncnc2c1ncn2[C@@H]1O[C@H](COP(=O)([O-])[O-])[C@@H](OP(=O)([O-])[O-])[C@H]1O
- H(+) [hydron]: CHEBI:15378; formula H, charge 1; SMILES [H+]
Reaction SMILES (left to right): *N[C@@H](CO[C@H]1O[C@H](CO)[C@H](O)[C@H](O[C@@H]2O[C@H](CO)[C@H](O)[C@H](O[C@@H]3O[C@H](CO)[C@@H](O)[C@H](O)[C@H]3NC(C)=O)[C@H]2O)[C@H]1NC(C)=O)C(*)=O.NC1=NC=NC2=C1N=CN2[C@@H]1O[C@H](COP(=O)([O-])OS(=O)(=O)[O-])[C@@H](OP(=O)([O-])[O-])[C@H]1O>>*N[C@@H](CO[C@H]1O[C@H](CO)[C@H](O)[C@H](O[C@@H]2O[C@H](CO)[C@H](O)[C@H](O[C@@H]3O[C@H](COS(=O)(=O)[O-])[C@@H](O)[C@H](O)[C@H]3NC(C)=O)[C@H]2O)[C@H]1NC(C)=O)C(*)=O.NC1=NC=NC2=C1N=CN2[C@@H]1O[C@H](COP(=O)([O-])[O-])[C@@H](OP(=O)([O-])[O-])[C@H]1O.[H+]
Status: approved, chemically balanced.

Enzymes curated in Swiss-Prot (4 proteins, 2 organisms):
- Homo sapiens (Human): CHST4, Carbohydrate sulfotransferase 4 (Q8NCG5; physiological direction left-to-right; experimental; PMID:11439191); CHST2, Carbohydrate sulfotransferase 2 (Q9Y4C5; physiological direction left-to-right; by similarity)
- Mus musculus (Mouse): Chst2, Carbohydrate sulfotransferase 2 (Q80WV3; physiological direction left-to-right; experimental; PMID:16227985); Chst4, Carbohydrate sulfotransferase 4 (Q9R1I1; physiological direction left-to-right; experimental; PMID:16227985)

Literature: PMID:16227985, PMID:11439191
